Relations of Homo sapiens TBC1D8B in Comparative Toxicogenomics Database, through Pathway Commons
Pathway Commons computed the links between genes from records about chemicals. Many just mean that two genes share a chemical or a treatment in the cited papers.

TBC1D8B has its expression controlled by NOG [PMID 27188386].
TBC1D8B has its state changed by AQP7 [PMID 11972053, 32406909]; AQP9 [PMID 11972053, 19341753, 32406909]; AS3MT [PMID 28537708, 32406909]; CTSL [PMID 23968587, 32406909]; GSTO1 [PMID 16930657, 32406909]; PNP [PMID 12928150, 19248796, 32406909]; SLCO1B1 [PMID 16479312, 32406909].
TBC1D8B is affected by (-)-demecolcine [PMID 23649840]; N(alpha)-methyl-L-tryptophan [PMID 31054353]; Selenium [PMID 19244175]; Vincristine [PMID 23649840]; Vitamin E [PMID 19244175]; aflatoxin B1 [PMID 27153756]; all-trans-retinoic acid [PMID 21934132, 23830798]; aristolochic acid A [PMID 33212167]; arsenite(3-) [PMID 32406909]; azathioprine [PMID 22623647]; benzo[a]pyrene [PMID 21632981, 27901495]; bisphenol A [PMID 22576693, 25181051, 29275510, 30951980, 32145629]; caffeine [PMID 35688186]; clorgyline [PMID 19691856]; clozapine [PMID 34122009]; copper(II) sulfate [PMID 19549813]; cyclosporin A [PMID 25562108, 27989131]; dicrotophos [PMID 28302478]; dinophysistoxin 1 [PMID 28939011]; dorsomorphin [PMID 27188386]; entinostat [PMID 27188386]; formaldehyde [PMID 23649840]; methylmercury chloride [PMID 23179753]; paracetamol [PMID 21420995, 29067470]; potassium chromate [PMID 22714537].
TBC1D8B is affected by quercetin [PMID 21632981]; sodium arsenite [PMID 28595984, 29319823, 29361514, 34032870]; sunitinib [PMID 31533062]; thimerosal [PMID 27188386]; trichostatin A [PMID 24935251]; urethane [PMID 28818685]; valproic acid [PMID 23179753, 24383497, 24935251, 25979313, 26272509, 27188386].
TBC1D8B is in a complex with G3BP1.